A biochemical reaction

## Equation
2-(Hydroxymethyl)-3-(acetamidomethylene)succinate + 2 H2O <=> Acetate + 2-(Hydroxymethyl)-4-oxobutanoate + Ammonia + CO2

## Compounds
H2O (C00001, H2O)
CO2 (C00011, CO2)
Ammonia (C00014, NH3)
Acetate (C00033, C2H4O2)
2-(Hydroxymethyl)-4-oxobutanoate (C04106, C5H8O4)
2-(Hydroxymethyl)-3-(acetamidomethylene)succinate (C04690, C8H11NO6)

## Substrate-product pairs
Acetate / 2-(Hydroxymethyl)-3-(acetamidomethylene)succinate (RC00300)
2-(Hydroxymethyl)-4-oxobutanoate / 2-(Hydroxymethyl)-3-(acetamidomethylene)succinate (RC01148)

## Pathways
Vitamin B6 metabolism (map00750)

The reaction described above: 2-(hydroxymethyl)-3-(acetamidomethylene)succinate amidohydrolase
KEGG reaction R04397

## Enzymes
2-(hydroxymethyl)-3-(acetamidomethylene)succinate hydrolase (EC 3.5.1.66)

## Cross-references
RHEA: 17680
